The ΦX174 Lysis Protein E (ΦX174-E or PhiX174-E) Family (TC 1.C.129)
============================================================

Transporter Classification Database family. Class 1: Channels/Pores; subclass 1.C: Pore-Forming Toxins (Proteins and Peptides). 3 transport systems.

1.C.129.1.1  Lysis Protein E
Example: Lysis protein E of phage ΦX174 (P03639) [Enterobacterial micro-phage]
Protein: E (P03639) - Lysis protein E - Enterobacteria phage phiX174 (Isolate Sanger) (Bacteriophage phi-X174) - 1 TMS - Host membrane / Single-pass membrane protein

1.C.129.1.2  gpE protein of 105 aas and 1 TMS.
Example: gpE of Enterobacteria phage WA2
Substrates: ion
Protein: AAZ49241 - AAZ49241.1 gpE - Enterobacteria phage WA2 - 1 TMS

1.C.129.1.3  Gene E lysis protein of 96 aas and 1 TMS.
Example: E protein of Escherichia phage G4
Substrates: ion
Protein: AAA32327.1 - gene E lysis protein - Escherichia phage G4 - 1 TMS